Curated chemical-gene interactions, Comparative Toxicogenomics Database (part 8 of 13)
Organism: Mus musculus

- [the compound co-treated with Dietary Fats] results in decreased expression of SIRT1 protein (PMID 37337224)
- tianhuang inhibits the reaction [[the compound co-treated with Dietary Fats] results in decreased expression of SIRT1 mRNA] (PMID 37337224)
- tianhuang inhibits the reaction [[the compound co-treated with Dietary Fats] results in decreased expression of SIRT1 protein] (PMID 37337224)
- [Dietary Fats co-treated with the compound] results in increased expression of SLC10A2 mRNA (PMID 29382564)
- Diethylhexyl Phthalate inhibits the reaction [[the compound co-treated with Dietary Fats] results in increased expression of SLC13A5 mRNA] (PMID 33484791)
- [the compound co-treated with Dietary Fats] results in increased expression of SLC13A5 mRNA (PMID 33484791)
- [the compound co-treated with Oxamic Acid] results in decreased expression of SLC16A3 protein (PMID 39922521)
- Dichloroacetic Acid inhibits the reaction [the compound results in increased expression of SLC16A7 protein] (PMID 39922521)
- Oxamic Acid inhibits the reaction [the compound results in increased expression of SLC16A7 protein] (PMID 39922521)
- [the compound co-treated with Diethylhexyl Phthalate] results in decreased expression of SLC22A12 mRNA (PMID 31606821)
- [the compound co-treated with Dietary Fats co-treated with Diethylhexyl Phthalate] results in increased expression of SLC22A29 mRNA (PMID 33484791)
- [the compound co-treated with Diethylhexyl Phthalate] results in decreased expression of SLC22A6 mRNA (PMID 31606821)
- [the compound co-treated with Diethylhexyl Phthalate] results in decreased expression of SLC22A8 mRNA (PMID 31606821)
- [the compound co-treated with Diethylhexyl Phthalate] results in decreased expression of SLC23A3 mRNA (PMID 31606821)
- [Dietary Fats co-treated with the compound] results in decreased expression of SLC27A5 mRNA (PMID 29382564)
- 5-thio-D-glucose inhibits the reaction [the compound results in decreased expression of SLC2A2 mRNA] (PMID 12137914)
- Dibutyl Phthalate promotes the reaction [[the compound co-treated with Dietary Fats] results in decreased expression of SLC2A2 protein] (PMID 29526571)
- [Dietary Fats co-treated with the compound] results in decreased expression of SLC2A2 mRNA (PMID 33359794)
- ginsenoside Rh4 inhibits the reaction [[Dietary Fats co-treated with the compound] results in decreased expression of SLC2A2 mRNA] (PMID 33359794)
- L 783281 inhibits the reaction [Dibutyl Phthalate promotes the reaction [[the compound co-treated with Dietary Fats] results in decreased expression of SLC2A2 protein]] (PMID 29526571)
- [the compound co-treated with Dietary Fats] results in decreased expression of SLC2A2 protein (PMID 29526571)
- [the compound co-treated with Diethylhexyl Phthalate] results in decreased expression of SLC2A3 mRNA (PMID 31606821)
- [Dietary Sugars co-treated with Dietary Fats co-treated with the compound] results in decreased expression of SLC2A4 protein (PMID 31743741)
- Diethylhexyl Phthalate promotes the reaction [[the compound co-treated with Dietary Fats] results in decreased expression of SLC2A4 protein] (PMID 33484791)
- Diethylhexyl Phthalate promotes the reaction [the compound results in decreased expression of SLC2A4 protein] (PMID 31606821)
- Metformin inhibits the reaction [[Dietary Sugars co-treated with Dietary Fats co-treated with the compound] results in decreased expression of SLC2A4 protein] (PMID 31743741)
- [the compound co-treated with bisphenol A] results in decreased expression of SLC2A4 mRNA (PMID 29935216)
- [the compound co-treated with Dietary Fats] results in decreased expression of SLC2A4 protein (PMID 33484791)
- the compound inhibits the reaction [Ethinyl Estradiol results in increased expression of SLC2A4 mRNA] (PMID 29935216)
- the compound inhibits the reaction [octylphenol results in increased expression of SLC2A4 mRNA] (PMID 29935216)
- [the compound co-treated with Diethylhexyl Phthalate] results in decreased expression of SLC30A2 mRNA (PMID 31606821)
- [the compound co-treated with Diethylhexyl Phthalate] results in decreased expression of SLC38A5 mRNA (PMID 31606821)
- [the compound co-treated with Diethylhexyl Phthalate] results in decreased expression of SLC39A5 mRNA (PMID 31606821)
- [Dietary Fats co-treated with the compound] results in increased expression of SLC51A mRNA (PMID 29382564)
- [Dietary Fats co-treated with the compound] results in increased expression of SLC51B mRNA (PMID 29382564)
- [the compound co-treated with Diethylhexyl Phthalate] results in decreased expression of SLC5A12 mRNA (PMID 31606821)
- [the compound co-treated with Diethylhexyl Phthalate] results in decreased expression of SLC6A15 mRNA (PMID 31606821)
- Diethylhexyl Phthalate inhibits the reaction [[the compound co-treated with Dietary Fats] results in increased expression of SLC6A20A mRNA] (PMID 33484791)
- [the compound co-treated with Dietary Fats] results in increased expression of SLC6A20A mRNA (PMID 33484791)
- Diethylhexyl Phthalate promotes the reaction [[the compound co-treated with Dietary Fats co-treated with Dietary Sugars] results in decreased activity of SLC6A4 protein] (PMID 32303808)
- Diethylhexyl Phthalate promotes the reaction [[the compound co-treated with Dietary Fats co-treated with Dietary Sugars] results in decreased expression of SLC6A4 mRNA] (PMID 32303808)
- [the compound co-treated with Dietary Fats co-treated with Dietary Sugars] results in decreased activity of SLC6A4 protein (PMID 32303808)
- [the compound co-treated with Dietary Fats co-treated with Dietary Sugars] results in decreased expression of SLC6A4 mRNA (PMID 32303808)
- Resveratrol inhibits the reaction [the compound results in decreased expression of SLC7A11 protein] (PMID 39719253)
- [the compound co-treated with Diethylhexyl Phthalate] results in decreased expression of SLC7A3 mRNA (PMID 31606821)
- [the compound co-treated with Dietary Fats] results in decreased expression of SLCO1A1 mRNA (PMID 29127188)
- [the compound co-treated with Diethylhexyl Phthalate] results in decreased expression of SLCO1A6 mRNA (PMID 31606821)
- [the compound co-treated with Diethylhexyl Phthalate] results in decreased expression of SLCO4A1 mRNA (PMID 31606821)
- [Huang Qi co-treated with Coptidis rhizoma extract co-treated with Aconitic Acid co-treated with Centella asiatica extract] inhibits the reaction [[the compound co-treated with NG-Nitroarginine Methyl Ester] results in increased phosphorylation of SMAD2 protein] (PMID 38282657)
- [the compound co-treated with NG-Nitroarginine Methyl Ester] results in increased phosphorylation of SMAD2 protein (PMID 38282657)
- [fatostatin co-treated with the compound] results in increased phosphorylation of SMAD3 protein (PMID 29420703)
- [Huang Qi co-treated with Coptidis rhizoma extract co-treated with Aconitic Acid co-treated with Centella asiatica extract] inhibits the reaction [[the compound co-treated with NG-Nitroarginine Methyl Ester] results in increased phosphorylation of SMAD3 protein] (PMID 38282657)
- [the compound co-treated with NG-Nitroarginine Methyl Ester] results in increased phosphorylation of SMAD3 protein (PMID 38282657)
- [the compound co-treated with Diethylhexyl Phthalate] results in increased expression of SMOK3C mRNA (PMID 31606821)
- SMPD1 gene mutant form results in decreased susceptibility to the compound (PMID 32481596)
- Diethylhexyl Phthalate inhibits the reaction [[the compound co-treated with Dietary Fats] results in increased expression of SNCB mRNA] (PMID 33484791)
- [the compound co-treated with Dietary Fats] results in increased expression of SNCB mRNA (PMID 33484791)
- 2,5-dihydroxybenzoic acid inhibits the reaction [[the compound co-treated with Niacinamide] results in decreased activity of SOD1 protein] (PMID 37120126)
- Berberine inhibits the reaction [the compound affects the expression of SOD1 mRNA] (PMID 22775417)
- bergenin inhibits the reaction [[the compound co-treated with Dietary Fats] results in decreased expression of SOD1 protein] (PMID 37482253)
- [Dietary Fats co-treated with the compound] results in decreased expression of SOD1 mRNA (PMID 33359794)
- ginsenoside Rh4 inhibits the reaction [[Dietary Fats co-treated with the compound] results in decreased expression of SOD1 mRNA] (PMID 33359794)
- Metformin inhibits the reaction [[the compound co-treated with Niacinamide] results in decreased activity of SOD1 protein] (PMID 37120126)
- Quercetin inhibits the reaction [the compound results in decreased expression of SOD1 protein] (PMID 26887929)
- [the compound co-treated with Dietary Fats] results in decreased expression of SOD1 mRNA (PMID 24707343)
- [the compound co-treated with Dietary Fats] results in decreased expression of SOD1 protein (PMID 24707343, 37482253)
- [the compound co-treated with Niacinamide] results in decreased activity of SOD1 protein (PMID 37120126)
- sulforaphane inhibits the reaction [[the compound co-treated with Dietary Fats] results in decreased expression of SOD1 mRNA] (PMID 24707343)
- sulforaphane inhibits the reaction [[the compound co-treated with Dietary Fats] results in decreased expression of SOD1 protein] (PMID 24707343)
- Acetylcysteine inhibits the reaction [the compound results in decreased expression of SOD2 protein] (PMID 28499986)
- Berberine inhibits the reaction [the compound affects the expression of SOD2 mRNA] (PMID 22775417)
- [Dietary Fats co-treated with the compound] results in decreased expression of SOD2 mRNA (PMID 33359794)
- ginsenoside Rh4 inhibits the reaction [[Dietary Fats co-treated with the compound] results in decreased expression of SOD2 mRNA] (PMID 33359794)
- Physostigmine inhibits the reaction [the compound results in decreased expression of SOD2 protein] (PMID 28499986)
- Quercetin inhibits the reaction [the compound results in decreased expression of SOD2 protein] (PMID 26887929)
- Copper inhibits the reaction [the compound results in decreased activity of SOD3 protein] (PMID 23884884)
- SOD3 gene mutant form promotes the reaction [the compound results in increased chemical synthesis of Superoxides] (PMID 23884884)
- [the compound results in decreased activity of SOD3 protein] which results in increased chemical synthesis of Peroxynitrous Acid (PMID 23884884)
- [the compound results in decreased activity of SOD3 protein] which results in increased chemical synthesis of Superoxides (PMID 23884884)
- the compound results in increased expression of and results in decreased activity of SOD3 protein (PMID 23884884)
- [the compound co-treated with Diethylhexyl Phthalate] results in increased expression of SPATC1 mRNA (PMID 31606821)
- [the compound co-treated with Diethylhexyl Phthalate] results in decreased expression of SPINK1 mRNA (PMID 31606821)
- [the compound co-treated with Dietary Fats co-treated with Diethylhexyl Phthalate] results in decreased expression of SPRR2A1 mRNA (PMID 33484791)
- Diethylhexyl Phthalate inhibits the reaction [[the compound co-treated with Dietary Fats] results in increased expression of SPRR2A2 mRNA] (PMID 33484791)
- [the compound co-treated with Dietary Fats co-treated with Diethylhexyl Phthalate] results in decreased expression of SPRR2A2 mRNA (PMID 33484791)
- [the compound co-treated with Dietary Fats] results in increased expression of SPRR2A2 mRNA (PMID 33484791)
- bafilomycin A1 inhibits the reaction [Resveratrol inhibits the reaction [the compound results in increased expression of SQSTM1 protein]] (PMID 24889822)
- HU 308 inhibits the reaction [the compound results in increased expression of SQSTM1 protein] (PMID 30459625)
- Resveratrol inhibits the reaction [the compound results in increased expression of SQSTM1 protein] (PMID 24889822)
- the compound promotes the reaction [bafilomycin A1 results in increased expression of SQSTM1 protein] (PMID 24889822)
- [the compound co-treated with Dietary Fats] results in decreased expression of SRD5A1 mRNA (PMID 29127188)
- Acrylamide inhibits the reaction [the compound results in increased expression of SREBF1 mRNA] (PMID 34896238)
- [Dietary Fats co-treated with the compound] results in decreased expression of SREBF1 mRNA (PMID 33359794)
- [Dietary Fats co-treated with the compound] results in increased expression of SREBF1 mRNA (PMID 29988851, 33812996)
- fatostatin inhibits the reaction [the compound results in increased expression of SREBF1 protein] (PMID 29420703)
- ginsenoside Rh4 inhibits the reaction [[Dietary Fats co-treated with the compound] results in decreased expression of SREBF1 mRNA] (PMID 33359794)
- Glucagon analog inhibits the reaction [[Dietary Fats co-treated with the compound] results in increased expression of SREBF1 mRNA] (PMID 29988851)
- Acrylamide inhibits the reaction [the compound results in increased expression of SREBF2 mRNA] (PMID 34896238)
- fatostatin inhibits the reaction [the compound results in increased expression of SREBF2 protein] (PMID 29420703)
- omaveloxolone analog promotes the reaction [[the compound co-treated with Dietary Fats] results in increased expression of SRXN1 mRNA] (PMID 32410268)
- omaveloxolone promotes the reaction [[the compound co-treated with Dietary Fats] results in increased expression of SRXN1 mRNA] (PMID 32410268)
- [the compound co-treated with Dietary Fats] results in increased expression of SRXN1 mRNA (PMID 32410268)
- [the compound co-treated with Diethylhexyl Phthalate] results in decreased expression of SST mRNA (PMID 31606821)
- [the compound co-treated with Dietary Fats co-treated with Diethylhexyl Phthalate] results in increased expression of STAG3 mRNA (PMID 33484791)
- [Dietary Fats co-treated with the compound] results in increased expression of SULT2A1 mRNA (PMID 29382564)
- [the compound co-treated with Dietary Fats co-treated with Diethylhexyl Phthalate] results in increased expression of SULT2A3 mRNA (PMID 33484791)
- [the compound co-treated with Diethylhexyl Phthalate] results in decreased expression of SYCN mRNA (PMID 31606821)
- Acetylcysteine inhibits the reaction [the compound results in decreased expression of SYP protein] (PMID 28499986)
- Physostigmine inhibits the reaction [the compound results in decreased expression of SYP protein] (PMID 28499986)
- Telmisartan inhibits the reaction [the compound results in decreased expression of SYP protein] (PMID 18487452)
- Valsartan inhibits the reaction [the compound results in decreased expression of SYP protein] (PMID 18487452)
- [Dietary Sugars co-treated with Dietary Fats co-treated with the compound] results in decreased expression of and results in decreased phosphorylation of TBC1D4 protein (PMID 31743741)
- Metformin inhibits the reaction [[Dietary Sugars co-treated with Dietary Fats co-treated with the compound] results in decreased phosphorylation of TBC1D4 protein] (PMID 31743741)
- perilla seed oil inhibits the reaction [[Dietary Sugars co-treated with Dietary Fats co-treated with the compound] results in decreased phosphorylation of TBC1D4 protein] (PMID 31743741)
- [the compound co-treated with Dietary Fats co-treated with Diethylhexyl Phthalate] results in decreased expression of TEDC1 mRNA (PMID 33484791)
- [the compound co-treated with Dietary Fats] results in decreased expression of TERT protein (PMID 39265716)
- TERT protein inhibits the reaction [[the compound co-treated with Dietary Fats] results in decreased expression of TFAM mRNA] (PMID 39265716)
- [the compound co-treated with Dietary Fats] results in decreased expression of TFAM mRNA (PMID 37337224, 39265716)
- tianhuang inhibits the reaction [[the compound co-treated with Dietary Fats] results in decreased expression of TFAM mRNA] (PMID 37337224)
- [the compound co-treated with Raloxifene Hydrochloride] results in increased expression of TFAP2A protein (PMID 23471663)
- [the compound co-treated with Diethylhexyl Phthalate] results in decreased expression of TFF2 mRNA (PMID 31606821)
- 2,5-dihydroxybenzoic acid inhibits the reaction [[the compound co-treated with Niacinamide] results in increased expression of TGFB1 mRNA] (PMID 37120126)
- 2,5-dihydroxybenzoic acid inhibits the reaction [[the compound co-treated with Niacinamide] results in increased expression of TGFB1 protein] (PMID 37120126)
- 3-((6-(2-methoxyphenyl)pyrimidin-4-yl)amino)phenyl)methane sulfonamide inhibits the reaction [the compound results in increased expression of TGFB1 mRNA] (PMID 33631230)
- bisphenol A inhibits the reaction [the compound results in decreased secretion of TGFB1 protein] (PMID 35051763)
- Chlorpyrifos inhibits the reaction [the compound results in increased expression of TGFB1 mRNA] (PMID 33524429)
- Curcumin analog inhibits the reaction [the compound results in increased expression of TGFB1 mRNA] (PMID 28700904)
- Curcumin inhibits the reaction [the compound results in increased expression of TGFB1 mRNA] (PMID 28700904)
- [Dietary Fats co-treated with the compound] results in increased expression of TGFB1 mRNA (PMID 29988851)
- [Dietary Fats co-treated with the compound] results in increased expression of TGFB1 protein (PMID 27097221, 34310909)
- [fatostatin co-treated with the compound] results in increased expression of TGFB1 mRNA (PMID 29420703)
- Glucagon analog inhibits the reaction [[Dietary Fats co-treated with the compound] results in increased expression of TGFB1 mRNA] (PMID 29988851)
- [Huang Qi co-treated with Coptidis rhizoma extract co-treated with Aconitic Acid co-treated with Centella asiatica extract] inhibits the reaction [[the compound co-treated with NG-Nitroarginine Methyl Ester] results in increased expression of TGFB1 protein] (PMID 38282657)
- linderalactone inhibits the reaction [the compound results in increased expression of TGFB1 mRNA] (PMID 37757635)
- Metformin inhibits the reaction [[the compound co-treated with Niacinamide] results in increased expression of TGFB1 mRNA] (PMID 37120126)
- Metformin inhibits the reaction [[the compound co-treated with Niacinamide] results in increased expression of TGFB1 protein] (PMID 37120126)
- Rosuvastatin Calcium inhibits the reaction [[Dietary Fats co-treated with the compound] results in increased expression of TGFB1 protein] (PMID 27097221)
- sarpogrelate inhibits the reaction [[Dietary Fats co-treated with the compound] results in increased expression of TGFB1 protein] (PMID 27097221)
- [the compound co-treated with Dietary Fats] results in increased expression of TGFB1 protein (PMID 24707343)
- [the compound co-treated with NG-Nitroarginine Methyl Ester] results in increased expression of TGFB1 protein (PMID 38282657)
- [the compound co-treated with Niacinamide] results in increased expression of TGFB1 mRNA (PMID 37120126)
- [the compound co-treated with Niacinamide] results in increased expression of TGFB1 protein (PMID 37120126)
- sulforaphane inhibits the reaction [[the compound co-treated with Dietary Fats] results in increased expression of TGFB1 protein] (PMID 24707343)
- sulforaphane inhibits the reaction [the compound results in increased expression of TGFB1 protein] (PMID 24967692)
- Telmisartan inhibits the reaction [the compound results in increased expression of TGFB1 protein] (PMID 21381899)
- Valsartan inhibits the reaction [the compound results in increased expression of TGFB1 mRNA] (PMID 33631230)
- Valsartan inhibits the reaction [the compound results in increased expression of TGFB1 protein] (PMID 29266779)
- fatostatin inhibits the reaction [the compound results in increased expression of TGFBR1 mRNA] (PMID 29420703)
- [the compound co-treated with Dietary Fats] results in decreased expression of THRSP mRNA (PMID 29127188)
- [the compound co-treated with Diethylhexyl Phthalate] results in decreased expression of TIMP1 mRNA (PMID 31606821)
- Raloxifene Hydrochloride inhibits the reaction [the compound results in increased expression of TIMP2 mRNA] (PMID 23471663)
- Raloxifene Hydrochloride inhibits the reaction [the compound results in increased secretion of TIMP2 protein] (PMID 23471663)
- Dichloroacetic Acid inhibits the reaction [the compound results in decreased expression of TJP1 protein] (PMID 39922521)
- ginsenoside Rg3 inhibits the reaction [[the compound co-treated with Dietary Fats] results in decreased expression of TJP1 protein] (PMID 39579577)
- Oxamic Acid inhibits the reaction [the compound results in decreased expression of TJP1 protein] (PMID 39922521)
- rhodioloside inhibits the reaction [the compound results in decreased expression of TJP1 protein] (PMID 31682803)
- [the compound co-treated with Dietary Fats] results in decreased expression of TJP1 protein (PMID 27783111, 39579577)
- [the compound co-treated with Dietary Fats] results in decreased expression of TJP2 protein (PMID 27783111)
- bergenin inhibits the reaction [[the compound co-treated with Dietary Fats] results in increased expression of TLR4 mRNA] (PMID 37482253)
- bergenin inhibits the reaction [[the compound co-treated with Dietary Fats] results in increased expression of TLR4 protein] (PMID 37482253)
- [Dietary Fats co-treated with the compound] results in increased expression of TLR4 mRNA (PMID 27769711)
- esculetin inhibits the reaction [[Dietary Fats co-treated with the compound] results in increased expression of TLR4 mRNA] (PMID 27769711)
- scutellarin inhibits the reaction [[the compound co-treated with Dietary Fats] results in increased expression of TLR4 mRNA] (PMID 34610774)
- [the compound co-treated with Dietary Fats] results in increased expression of TLR4 mRNA (PMID 34610774, 37482253)
- [the compound co-treated with Dietary Fats] results in increased expression of TLR4 protein (PMID 37482253)
- [the compound co-treated with Diethylhexyl Phthalate] results in decreased expression of TMEM174 mRNA (PMID 31606821)
- [the compound co-treated with Dietary Fats co-treated with Diethylhexyl Phthalate] results in increased expression of TMEM181C-PS mRNA (PMID 33484791)
- 2,5-dihydroxybenzoic acid inhibits the reaction [[the compound co-treated with Niacinamide] results in increased expression of TNF mRNA] (PMID 37120126)
- 2,5-dihydroxybenzoic acid inhibits the reaction [[the compound co-treated with Niacinamide] results in increased expression of TNF protein] (PMID 37120126)
- 3-((6-(2-methoxyphenyl)pyrimidin-4-yl)amino)phenyl)methane sulfonamide inhibits the reaction [the compound results in increased expression of TNF mRNA] (PMID 33631230)
- Acrylamide inhibits the reaction [the compound results in increased expression of TNF mRNA] (PMID 34896238)
- Alendronate inhibits the reaction [the compound results in increased expression of TNF protein] (PMID 30481507)
- AM6545 inhibits the reaction [the compound results in increased expression of TNF mRNA] (PMID 30184259)
- AM6545 inhibits the reaction [the compound results in increased expression of TNF protein] (PMID 30184259)
- AM6545 promotes the reaction [Perindopril inhibits the reaction [the compound results in increased expression of TNF mRNA]] (PMID 30184259)
- AM6545 promotes the reaction [Perindopril inhibits the reaction [the compound results in increased expression of TNF protein]] (PMID 30184259)
- Ascorbic Acid inhibits the reaction [the compound results in increased expression of TNF protein] (PMID 28259689)
- asiatic acid inhibits the reaction [the compound results in increased expression of TNF protein] (PMID 30802477)
- asiatic acid promotes the reaction [Carnosine inhibits the reaction [the compound results in increased expression of TNF protein]] (PMID 30802477)
- bergenin inhibits the reaction [[the compound co-treated with Dietary Fats] results in increased secretion of TNF protein] (PMID 37482253)
- Carnosine inhibits the reaction [the compound results in increased expression of TNF protein] (PMID 30802477)
- Carnosine promotes the reaction [asiatic acid inhibits the reaction [the compound results in increased expression of TNF protein]] (PMID 30802477)
- Curcumin analog inhibits the reaction [the compound results in increased expression of TNF mRNA] (PMID 28700904)
- [Dietary Fats co-treated with the compound] results in increased expression of and results in increased secretion of TNF protein (PMID 29988851)
- [Dietary Fats co-treated with the compound] results in increased expression of TNF mRNA (PMID 27769711, 29988851)
- [Dietary Fats co-treated with the compound] results in increased expression of TNF protein (PMID 27769711)
- Donepezil inhibits the reaction [the compound results in increased expression of TNF protein] (PMID 30481507)
- Dronabinol inhibits the reaction [the compound results in increased expression of TNF mRNA] (PMID 11357882)
- esculetin inhibits the reaction [[Dietary Fats co-treated with the compound] results in increased expression of TNF mRNA] (PMID 27769711)
- esculetin inhibits the reaction [[Dietary Fats co-treated with the compound] results in increased expression of TNF protein] (PMID 27769711)
- etiron promotes the reaction [the compound results in increased expression of TNF protein] (PMID 15892581)
- Genistein inhibits the reaction [the compound results in increased expression of TNF protein] (PMID 28259689)
- Glucagon analog inhibits the reaction [[Dietary Fats co-treated with the compound] results in increased expression of and results in increased secretion of TNF protein] (PMID 29988851)
- Glucagon analog inhibits the reaction [[Dietary Fats co-treated with the compound] results in increased expression of TNF mRNA] (PMID 29988851)
- linderalactone inhibits the reaction [the compound results in increased expression of TNF mRNA] (PMID 37757635)
- Metformin inhibits the reaction [[the compound co-treated with Niacinamide] results in increased expression of TNF mRNA] (PMID 37120126)
- Metformin inhibits the reaction [[the compound co-treated with Niacinamide] results in increased expression of TNF protein] (PMID 37120126)
- Metformin inhibits the reaction [the compound results in increased expression of TNF protein] (PMID 28259689)
- montelukast inhibits the reaction [the compound results in increased expression of TNF protein] (PMID 27702591)
- Perindopril inhibits the reaction [the compound results in increased expression of TNF mRNA] (PMID 30184259)
- Perindopril inhibits the reaction [the compound results in increased expression of TNF protein] (PMID 30184259)
- Perindopril promotes the reaction [AM6545 inhibits the reaction [the compound results in increased expression of TNF mRNA]] (PMID 30184259)
- Perindopril promotes the reaction [AM6545 inhibits the reaction [the compound results in increased expression of TNF protein]] (PMID 30184259)
- Resveratrol inhibits the reaction [the compound results in increased expression of TNF protein] (PMID 39719253)
- scutellarin inhibits the reaction [[the compound co-treated with Dietary Fats] results in increased expression of TNF mRNA] (PMID 34610774)
- scutellarin inhibits the reaction [[the compound co-treated with Dietary Fats] results in increased expression of TNF protein] (PMID 34610774)
- Sodium Selenite inhibits the reaction [the compound results in increased expression of TNF mRNA] (PMID 18789669)
- [the compound co-treated with bisphenol A] results in increased expression of TNF mRNA (PMID 24781736)
- [the compound co-treated with Dietary Fats] results in decreased expression of TNF mRNA (PMID 29127188)
- [the compound co-treated with Dietary Fats] results in increased expression of TNF mRNA (PMID 34610774)
- [the compound co-treated with Dietary Fats] results in increased expression of TNF protein (PMID 24707343, 34610774)
- [the compound co-treated with Dietary Fats] results in increased secretion of TNF protein (PMID 37482253)
- [the compound co-treated with Niacinamide] results in increased expression of TNF mRNA (PMID 37120126)
- [the compound co-treated with Niacinamide] results in increased expression of TNF protein (PMID 37120126)
- [the compound co-treated with octylphenol] results in increased expression of TNF mRNA (PMID 24781736)
- [the compound co-treated with Particulate Matter] results in increased expression of TNF protein (PMID 23147376)
- [the compound co-treated with Vehicle Emissions] results in increased expression of TNF protein (PMID 23147376)
- sulforaphane inhibits the reaction [[the compound co-treated with Dietary Fats] results in increased expression of TNF protein] (PMID 24707343)
- Diethylhexyl Phthalate promotes the reaction [[the compound co-treated with Dietary Fats] results in increased expression of TNFRSF8 mRNA] (PMID 33484791)
- [the compound co-treated with Dietary Fats co-treated with Diethylhexyl Phthalate] results in increased expression of TNFRSF8 mRNA (PMID 33484791)
- [the compound co-treated with Dietary Fats] results in increased expression of TNFRSF8 mRNA (PMID 33484791)
- [the compound co-treated with Dietary Fats co-treated with Diethylhexyl Phthalate] results in decreased expression of TNFRSF9 mRNA (PMID 33484791)
- Diethylhexyl Phthalate promotes the reaction [the compound results in increased expression of TNNI3 protein] (PMID 31606821)
- Diethylhexyl Phthalate promotes the reaction [[the compound co-treated with Dietary Fats co-treated with Dietary Sugars] results in decreased expression of TPH2 mRNA] (PMID 32303808)
- [the compound co-treated with Dietary Fats co-treated with Dietary Sugars] results in decreased expression of TPH2 mRNA (PMID 32303808)
- bergenin inhibits the reaction [[the compound co-treated with Dietary Fats] results in increased expression of TRAF6 mRNA] (PMID 37482253)
- [the compound co-treated with Dietary Fats] results in increased expression of TRAF6 mRNA (PMID 37482253)
- Diethylhexyl Phthalate inhibits the reaction [[the compound co-treated with Dietary Fats] results in increased expression of TRAT1 mRNA] (PMID 33484791)
- [the compound co-treated with Dietary Fats] results in increased expression of TRAT1 mRNA (PMID 33484791)
- [the compound co-treated with Dietary Fats] results in increased expression of TREH mRNA (PMID 29127188)

Compound: Streptozocin (MeSH D013311)
